TWF1 (SGD:S000003312)
Organism: Saccharomyces cerevisiae S288C
Type: Gene Ontology causal activity model

Annotated activities:
- TWF1 has actin filament binding [PMID 16569665]
- TWF1 has actin monomer binding [PMID 9700161]
- TWF1 acts in actin filament depolymerization [PMID 26458246]
- TWF1 acts in actin filament severing [PMID 16569665]
- TWF1 acts in actin cortical patch organization [PMID 16569665]
- TWF1 acts in actin filament organization [PMID 16569665]
- TWF1 acts in positive regulation of actin filament depolymerization [PMID 26458246]
- TWF1 has protein sequestering activity [PMID 9700161]
Other statements:
- TWF1 (located in actin filament) [PMID 26458246]
- TWF1 (located in mating projection tip) [PMID 19053807]